Possible Homo sapiens genes, matched automatically to the figure's text: NOTCH1, HBEGF, WNT4, BMP2, CTNNB1

Caption: NOTCH signaling in cardiac valve development. (A) NOTCH is essential for early heart valve development (i.e., endocardial cushion formation). Cardiac valve development starts with the formation of endocardial cushions through the endocardial-to-mesenchymal transformation (EMT) (blue arrows) process in wild-type (WT) mouse embryos. The EMT process is severely blocked in the NOTCH loss-of-function (LOF) mutant embryos. Mechanistically, NOTCH activates the transcription of Snail, which subsequently represses the expression of VE cadherin. The downregulation of VE cadherin is prerequisite for the endocardial cells to delaminate the endocardial sheet and undergo EMT. NOTCH also induces the expression of Wnt4 in the endocardium, which activates the canonical WNT signaling in the myocardium (Myo). The activation of WNT signaling in the myocardium promotes the expression of Bmp2, which feeds back to the endocardium through Bmpr1 and regulates the EMT via stabilizing the Snail protein in the nucleus. Bmp2 also promotes the proliferation of mesenchymal cells (MCs) during endocardial cushion formation. (B) NOTCH controls the cardiac valve remodeling through regulating the apoptosis and proliferation. NOTCH in the valve endocardial cells (VECs) promotes the expression of Tnfa, which subsequently induces the apoptosis of valve interstitial cells (VICs) originated from VECs (blue cells) and NCCs (red cells) during valvulogenesis. On the other hand, NOTCH in VECs directly activates the expression of Hbegf, which then inhibits the proliferation of VICs through repressing SMAD signaling. Genetic disruption of the NOTCH signaling pathway results in decreased expression of Tnfa and Hbegf, leading to the thickened valve leaflets and BAV, the most common congenital heart valve defect.
Paper: NOTCH Signaling in Aortic Valve Development and Calcific Aortic Valve Disease. Yidong Wang, et al. Front Cardiovasc Med. 2021;8:682298. PMC8259786, F3
Pathway figure: NOTCH Signaling in Aortic Valve Development and Calcific Aortic Valve Disease
